J 104132
Mus musculus, Comparative Toxicogenomics Database, MeSH C119319

J 104132 binds to protein:
- Ednra, Ednrb (PMID 11483691)
